# The Plantaricin ASM1 Bacteriocin (PAB) Family (TC 1.C.136)

Transporter Classification Database family. Class 1: Channels/Pores; subclass 1.C: Pore-Forming Toxins (Proteins and Peptides).

The Glycocin Bacteriocin (Gcc) Family Plantericin ASM1, a member of the Gcc family, is a bacteriocin with a narrow antibacterial spectrum. Antibacterial activity against the Gram-positive bacteria, L. plantarun, L. pentosus, L. curvatus, L. lindneri, L. mesenteroides and E. faecilis has been demonstrated. It lacks antibacterial activity against the Gram-positive bacteria L. brevis, L. sakei, L. lactis, P. acidilactici, B. subtilis, B. cereus, L. monocytogenes and S. aureus, and against the Gram-negative bacteria E. coli and S. typhimurium. (Hata et al. 2010). This family may be distantly related to other bacteriocin families such as 1.C.1.1.4 (alveicin B) and 1.C.22.1.6 (plantaricin).